Furin (gene FURIN, UniProt P09958, HMDBP07695, locus 15q26.1); also called Dibasic-processing enzyme, PACE, Paired basic amino acid residue-cleaving enzyme

Organism: Homo sapiens
EC: 3.4.21.75
Location: Cell membrane; Golgi apparatus; Single-pass type I membrane protein; Single-pass type I membrane protein; trans-Golgi network membrane
General function: Involved in serine-type endopeptidase activity
Specific function: Furin is likely to represent the ubiquitous endoprotease activity within constitutive secretory pathways and capable of cleavage at the RX(K/R)R consensus motif
Domains: P_proprotein (PF01483), Peptidase_S8 (PF00082)

Associated metabolites:
Calcium; Capric acid (PMID 10592235)

Gene Ontology:
Function: serine-type endopeptidase activity; endopeptidase activity; peptidase activity, acting on l-amino acid peptides; peptidase activity; catalytic activity; hydrolase activity
Process: macromolecule metabolic process; protein metabolic process; proteolysis; metabolic process

References:
PMID 15489334, PMID 2408021, PMID 2251280, PMID 1713771, PMID 2674906, PMID 3023061, PMID 7690548, PMID 7592877, PMID 1629222, PMID 8020465, PMID 8846780, PMID 11331585